EC 3.2.1.137: mannan exo-1,2-1,6-alpha-mannosidase

Reaction catalysed:
- Hydrolysis of (1->2)-alpha-D- and (1->6)-alpha-D- linkages in yeast mannan, releasing D-mannose
Comments:
- Mannose residues linked alpha-D-1,3- are also released very slowly.
Class: Hydrolases (EC 3.-.-.-) > Glycosylases (EC 3.2.-.-) > Glycosidases, i.e. enzymes hydrolyzing O- and S-glycosyl compounds (EC 3.2.1.-)
